Zn(2+)(in) + Ca(2+)(out) = Zn(2+)(out) + Ca(2+)(in)
Rhea reaction RHEA:82863

Participants:
- Zn(2+) [zinc(2+)] (inside): CHEBI:29105; formula Zn, charge 2; SMILES [Zn+2]
- Ca(2+) [calcium(2+)] (outside): CHEBI:29108; formula Ca, charge 2; SMILES [Ca+2]
- Zn(2+) [zinc(2+)] (outside): CHEBI:29105; formula Zn, charge 2; SMILES [Zn+2]
- Ca(2+) [calcium(2+)] (inside): CHEBI:29108; formula Ca, charge 2; SMILES [Ca+2]
Reaction SMILES (left to right): [Zn+2].[Ca+2]>>[Zn+2].[Ca+2]
Status: approved, transport across a membrane, chemically balanced.

Enzymes curated in Swiss-Prot (4 proteins, 4 organisms):
- Homo sapiens (Human): SLC30A1, Proton-coupled zinc antiporter SLC30A1 (Q9Y6M5; experimental; PMID:38669333)
- Mus musculus (Mouse): Slc30a1, Proton-coupled zinc antiporter SLC30A1 (Q60738; experimental; PMID:34871934)
- Macaca fascicularis (Crab-eating macaque) (Cynomolgus monkey): SLC30A1, Proton-coupled zinc antiporter SLC30A1 (Q4R6K2; by similarity)
- Rattus norvegicus (Rat): Slc30a1, Proton-coupled zinc antiporter SLC30A1 (Q62720; by similarity)

Literature: PMID:34871934, PMID:38669333
